MNXR116099: nucleotide diphosphatase

Reaction: diphosphate + H(+) + a nucleoside 5'-phosphate = a nucleoside triphosphate + H2O
Mass and charge balanced.
Compounds:
- diphosphate (MNXM11; chebi:33019), HO7P2, charge -3, SMILES [H]OP(=O)([O-])OP(=O)([O-])[O-]
- H(+) (MNXM1; mnx:PROTON), H, charge 1, SMILES [H+]
- a nucleoside 5'-phosphate (MNXM737907; chebi:57867), C5H7O6P*2, charge -2, SMILES [*][C@@H]1[C@H](O)[C@@H](COP(=O)([O-])[O-])O[C@H]1[*]
- a nucleoside triphosphate (MNXM729014; metacycM:Nucleoside-Triphosphates), C5H7O12P3*2, charge -4, SMILES [*][C@@H]1[C@H](O)[C@@H](COP(=O)([O-])OP(=O)([O-])OP(=O)([O-])[O-])O[C@H]1[*]
- H2O (WATER; mnx:WATER), H2O, charge 0, SMILES [H]O[H]
EC numbers: 3.6.1.9 (nucleotide diphosphatase)

The same reaction in each source database:
- MetaCyc NUCLEOTIDE-PYROPHOSPHATASE-RXN: a nucleoside triphosphate + H2O => a nucleoside 5'-monophosphate + diphosphate + H+
